MNXR130398: ADP-ribosyl cyclase/cyclic ADP-ribose hydrolase

Reaction: 3'-NADP + H2O = ADPribose 3'-phosphate + nicotinamide
Not balanced or not checked.
EC numbers: 3.2.2.6 (ADP-ribosyl cyclase/cyclic ADP-ribose hydrolase)

The same reaction in each source database:
- SABIO-RK 11303: H2O + 3'-NADP+ = Nicotinamide + ADPribose 3'-phosphate
